Pathway figure: KEAP1-NFE2L2 signaling pathway
Paper: NFE2L2 and ferroptosis resistance in cancer therapy. Daolin Tang, et al. Cancer Drug Resist. 2024;7(NA). PMC11555182, F1
Text mining of the figure suggests these Homo sapiens genes: CUL3, RBX1, KEAP1, NFE2L2

Caption: The KEAP1-NFE2L2 signaling pathway. NFE2L2 is primarily regulated by the KEAP1-CUL3-RBX1 E3 ubiquitin ligase complex, which, under normal conditions, promotes the ubiquitination and proteasomal degradation of NFE2L2, keeping its cellular levels low. However, in response to oxidative stress or electrophilic agents, key cysteine residues on KEAP1 are modified, preventing NFE2L2 ubiquitination. As a result, NFE2L2 stabilizes and accumulates in the cytoplasm before translocating to the nucleus. There, it dimerizes with sMAF proteins and binds to AREs in the promoters of target genes. These genes regulate a variety of crucial cellular processes, including antioxidant defense, detoxification, cell proliferation and death, autophagy, metabolism, mitochondrial function, and iron homeostasis. Through these pathways, NFE2L2-mediated gene expression plays an essential role in protecting cells from oxidative damage, maintaining redox balance, and ensuring overall cellular homeostasis. KEAP1: Kelch-like ECH-associated protein 1; NFE2L2: NFE2-like basic leucine zipper transcription factor 2; CUL3: cullin 3; RBX1: ring-box 1; sMAF: small musculoaponeurotic fibrosarcoma; AREs: antioxidant response elements
